# Ammonia (part 1 of 2)
KEGG compound C00014
Also called: NH3

[Properties]
* Formula: NH3
* Exact mass: 17.0265
* Mol weight: 17.03

[Reactions]
* Urea-1-carboxylate + H2O <=> 2 CO2 + 2 Ammonia (R00005, EC 3.5.1.54)
* 2 Putrescine <=> sym-Homospermidine + Ammonia (R00018, EC 2.5.1.44)
* 4 Porphobilinogen + H2O <=> Hydroxymethylbilane + 4 Ammonia (R00084, EC 2.5.1.61)
* ATP + H2O <=> ITP + Ammonia (R00088, EC 3.5.4.17, 3.5.4.18)
* ADP + H2O <=> IDP + Ammonia (R00123, EC 3.5.4.17, 3.5.4.7)
* Urea + H2O <=> CO2 + 2 Ammonia (R00131, EC 3.5.1.5)
* ATP + Ammonia <=> ADP + Phosphoramidate (R00141, EC 2.7.3.8)
* Ammonia + NAD+ + H2O <=> Hydroxylamine + NADH + H+ (R00143, EC 1.7.1.10, 1.7.99.1)
* alpha-Amino acid + H2O + NAD+ <=> 2-Oxo acid + Ammonia + NADH + H+ (R00145, EC 1.4.1.1, 1.4.1.10)
* alpha-Amino acid + H2O + NADP+ <=> 2-Oxo acid + Ammonia + NADPH + H+ (R00146, EC 1.4.1.1, 1.4.1.10)
* Ammonia + Oxygen + Ubiquinol <=> Hydroxylamine + H2O + Ubiquinone (R00148, EC 1.14.99.39)
* 2 ATP + Ammonia + CO2 + H2O <=> 2 ADP + Orthophosphate + Carbamoyl phosphate (R00149, EC 6.3.4.16)
* ATP + Ammonia + HCO3- <=> ADP + Carbamoyl phosphate + H2O (R00150, EC 2.7.2.2)
* Hydrogen cyanide + 2 H2O <=> Ammonia + Formate (R00152, EC 3.5.5.-)
* Hydrazine + 2 e- + 2 H+ <=> 2 Ammonia (R00153, EC 1.18.6.1)
* AMP + H2O <=> IMP + Ammonia (R00181, EC 3.5.4.17, 3.5.4.6)
* ATP + Deamino-NAD+ + Ammonia <=> AMP + Diphosphate + NAD+ (R00189, EC 6.3.1.5, 6.3.5.1)
* S-Adenosyl-L-homocysteine + H2O <=> S-Inosyl-L-homocysteine + Ammonia (R00193, EC 3.5.4.28)
* 2,3-Diaminopropanoate + H2O <=> Pyruvate + 2 Ammonia (R00195, EC 4.3.1.15)
* O-Carbamoyl-L-serine + H2O <=> Pyruvate + 2 Ammonia + CO2 (R00213, EC 4.3.1.13)
* L-Serine <=> Pyruvate + Ammonia (R00220, EC 4.3.1.17, 4.3.1.19)
* D-Serine <=> Pyruvate + Ammonia (R00221, EC 4.3.1.18)
* Serine <=> Pyruvate + Ammonia (R00223, EC 4.3.1.15)
* L-Glutamate + NAD+ + H2O <=> 2-Oxoglutarate + Ammonia + NADH + H+ (R00243, EC 1.4.1.14, 1.4.1.2)
* L-Glutamate + NADP+ + H2O <=> 2-Oxoglutarate + Ammonia + NADPH + H+ (R00248, EC 1.4.1.13, 1.4.1.3)
* L-Glutamate + Oxygen + H2O <=> 2-Oxoglutarate + Ammonia + Hydrogen peroxide (R00250, EC 1.4.3.11)
* ATP + L-Glutamate + Ammonia <=> ADP + Orthophosphate + L-Glutamine (R00253, EC 6.3.1.2)
* L-Glutamate + Ammonia + CO2 <=> N-Carbamyl-L-glutamate + H2O (R00254, EC 3.5.1.87)
* L-Glutamine + H2O <=> L-Glutamate + Ammonia (R00256, EC 1.4.1.13, 1.4.1.14)
* 2-Oxoglutaramate + H2O <=> 2-Oxoglutarate + Ammonia (R00269, EC 3.5.1.111, 3.5.1.3)
* 2-Oxoglutarate + Ammonia <=> 4-Oxoglutaramate + H2O (R00270)
* Pyridoxamine phosphate + H2O + Oxygen <=> Pyridoxal phosphate + Ammonia + Hydrogen peroxide (R00277, EC 1.4.3.5)
* D-Glutamate + H2O + Oxygen <=> 2-Oxoglutarate + Ammonia + Hydrogen peroxide (R00279, EC 1.4.3.15, 1.4.3.7)
* Acceptor + Ammonia + H2O + 2 Orthophosphate + 2 ADP <=> Hydroxylamine + Reduced acceptor + 2 ATP + 2 H2O (R00283, EC 1.3.7.8, 1.3.99.15)
* Acceptor + Ammonia + H2O <=> Hydroxylamine + Reduced acceptor (R00284, EC 1.7.99.1)
* Acetamide + H2O <=> Acetate + Ammonia (R00321, EC 3.5.1.4)
* erythro-3-Hydroxy-Ls-aspartate <=> Oxaloacetate + Ammonia (R00347, EC 4.3.1.20)
* 2-Oxosuccinamate + H2O <=> Oxaloacetate + Ammonia (R00348, EC 3.5.1.3)
* L-Aspartate + H2O + Oxygen <=> Oxaloacetate + Ammonia + Hydrogen peroxide (R00357, EC 1.4.3.16, 1.4.3.2)
* D-Aspartate + H2O + Oxygen <=> Oxaloacetate + Ammonia + Hydrogen peroxide (R00359, EC 1.4.3.1, 1.4.3.15)
* Glycine + H2O + 2 Ferricytochrome c <=> Glyoxylate + Ammonia + 2 Ferrocytochrome c + 2 H+ (R00364, EC 1.4.2.1)
* Glycine + H2O + NAD+ <=> Glyoxylate + Ammonia + NADH + H+ (R00365, EC 1.4.1.1, 1.4.1.10)
* Glycine + H2O + Oxygen <=> Glyoxylate + Ammonia + Hydrogen peroxide (R00366, EC 1.4.3.19, 1.4.3.3)
* L-Alanine + NAD+ + H2O <=> Pyruvate + Ammonia + NADH + H+ (R00396, EC 1.4.1.1)
* L-Lysine + NAD+ <=> Delta1-Piperideine-2-carboxylate + Ammonia + NADH + H+ (R00445, EC 1.4.1.15)
* L-Lysine + NAD+ + H2O <=> L-2-Aminoadipate 6-semialdehyde + NADH + Ammonia + H+ (R00446, EC 1.4.1.18)
* L-Lysine + Oxygen + H2O <=> 6-Amino-2-oxohexanoate + Ammonia + Hydrogen peroxide (R00447, EC 1.4.3.14)
* (S)-Ureidoglycolate + H2O <=> Glyoxylate + 2 Ammonia + CO2 (R00469, EC 3.5.1.116)
* ATP + L-Aspartate + Ammonia <=> ADP + Orthophosphate + L-Asparagine (R00482, EC 6.3.1.4)
* ATP + L-Aspartate + Ammonia <=> AMP + Diphosphate + L-Asparagine (R00483, EC 6.3.1.1, 6.3.5.4)
* N-Carbamoyl-L-aspartate + H2O <=> L-Aspartate + CO2 + Ammonia (R00484, EC 3.5.1.7)
* L-Asparagine + H2O <=> L-Aspartate + Ammonia (R00485, EC 3.5.1.1, 3.5.1.38)
* 3-Cyano-L-alanine + 2 H2O <=> L-Aspartate + Ammonia (R00486, EC 3.5.5.4)
* L-Aspartate <=> Fumarate + Ammonia (R00490, EC 4.3.1.1)
* Formamide + H2O <=> Formate + Ammonia (R00524, EC 3.5.1.49)
* L-Serine O-sulfate + H2O <=> Pyruvate + Ammonia + Sulfate (R00532, EC 4.3.1.10)
* Nitrile + 2 H2O <=> Carboxylate + Ammonia (R00540, EC 3.5.5.1, 3.5.5.2)
* L-Arginine + H2O <=> L-Citrulline + Ammonia (R00552, EC 3.5.3.6)
* ATP + UTP + Ammonia <=> ADP + Orthophosphate + CTP (R00571, EC 6.3.4.2)
* L-Serine + NAD+ + H2O <=> Hydroxypyruvate + Ammonia + NADH + H+ (R00581, EC 1.4.1.7)
* Methylamine + H2O + 2 Amicyanin <=> Formaldehyde + Ammonia + 2 Reduced amicyanin + 2 H+ (R00606, EC 1.4.9.1)
* L-Methionine + H2O + Oxygen <=> 4-Methylthio-2-oxobutanoic acid + Ammonia + Hydrogen peroxide (R00648, EC 1.4.3.2)
* L-Methionine + H2O <=> Methanethiol + Ammonia + 2-Oxobutanoate (R00654, EC 4.4.1.11)
* L-Citrulline + H2O <=> L-Ornithine + CO2 + Ammonia (R00665, EC 3.5.1.20)
* L-Ornithine <=> L-Proline + Ammonia (R00671, EC 4.3.1.12)
* L-Tryptophan + H2O <=> Indole + Pyruvate + Ammonia (R00673, EC 4.1.99.1)
* L-Tryptophan + NAD+ + H2O <=> Indolepyruvate + Ammonia + NADH + H+ (R00675, EC 1.4.1.19)
* L-Tryptophan + NADP+ + H2O <=> Indolepyruvate + Ammonia + NADPH + H+ (R00676, EC 1.4.1.19)
* L-Tryptophan + H2O + Oxygen <=> Indolepyruvate + Ammonia + Hydrogen peroxide (R00677, EC 1.4.3.2)
* L-Tryptophan + Oxygen <=> (Indol-3-yl)glycolaldehyde + Ammonia + CO2 (R00681, EC 1.13.99.3)
* L-Tryptophanamide + H2O <=> L-Tryptophan + Ammonia (R00682, EC 3.5.1.57)
* L-Phenylalanine + H2O + NAD+ <=> Phenylpyruvate + Ammonia + NADH + H+ (R00688, EC 1.4.1.20)
* L-Phenylalanine + H2O + Oxygen <=> Phenylpyruvate + Ammonia + Hydrogen peroxide (R00689, EC 1.4.3.2)
* L-Phenylalanine <=> trans-Cinnamate + Ammonia (R00697, EC 4.3.1.24, 4.3.1.25)
* L-Tyrosine + H2O <=> Phenol + Pyruvate + Ammonia (R00728, EC 4.1.99.2)
* L-Tyrosine + H2O + Oxygen <=> 3-(4-Hydroxyphenyl)pyruvate + Ammonia + Hydrogen peroxide (R00729, EC 1.4.3.2)
* L-Tyrosine <=> 4-Coumarate + Ammonia (R00737, EC 4.3.1.23, 4.3.1.25)
* Ethanolamine phosphate + H2O <=> Acetaldehyde + Ammonia + Orthophosphate (R00748, EC 4.2.3.2)
* Ethanolamine <=> Acetaldehyde + Ammonia (R00749, EC 4.3.1.7)
* D-Glucosamine 6-phosphate + H2O <=> D-Fructose 6-phosphate + Ammonia (R00765, EC 3.5.99.6)
* L-Cysteine + H2O <=> Hydrogen sulfide + Pyruvate + Ammonia (R00782, EC 4.4.1.1, 4.4.1.13)
* Ammonia + 3 NAD+ + 2 H2O <=> Nitrite + 3 NADH + 3 H+ (R00787, EC 1.7.1.15, 1.7.1.4)
* Ammonia + 3 NADP+ + 2 H2O <=> Nitrite + 3 NADPH + 3 H+ (R00789, EC 1.7.1.4)
* Ammonia + 2 H2O + 6 Oxidized ferredoxin <=> Nitrite + 6 Reduced ferredoxin + 6 H+ (R00790, EC 1.7.7.1)
* Anthranilate + Oxygen + NADH + H+ <=> Catechol + Ammonia + CO2 + NAD+ (R00823, EC 1.14.12.1)
* Anthranilate + Oxygen + NADPH + H+ <=> Catechol + Ammonia + CO2 + NADP+ (R00825, EC 1.14.12.1)
* 3-Ureidopropionate + H2O <=> beta-Alanine + CO2 + Ammonia (R00905, EC 3.5.1.6)
* beta-Alanine + Ammonia <=> 3-Aminopropiononitrile + 2 H2O (R00917)
* Cytosine + H2O <=> Uracil + Ammonia (R00974, EC 3.5.4.1)
* Anthranilate + Oxygen + NADPH + H+ <=> 2,3-Dihydroxybenzoate + Ammonia + NADP+ (R00980, EC 1.14.13.35)
* Chorismate + Ammonia <=> Anthranilate + Pyruvate + H2O (R00985, EC 4.1.3.27)
* L-Threonine <=> 2-Oxobutanoate + Ammonia (R00996, EC 4.3.1.19)
* 1-Aminocyclopropane-1-carboxylate + H2O <=> 2-Oxobutanoate + Ammonia (R00997, EC 3.5.99.7)
* O-Succinyl-L-homoserine + H2O <=> 2-Oxobutanoate + Succinate + Ammonia (R00999, EC 2.5.1.48)
* L-Cystathionine + H2O <=> L-Cysteine + Ammonia + 2-Oxobutanoate (R01001, EC 4.4.1.1)
* 3-Chloro-D-alanine + H2O <=> Pyruvate + Hydrochloric acid + Ammonia (R01031, EC 4.5.1.2)
* Cl- + Pyruvate + Ammonia <=> 3-Chloro-L-alanine + H2O (R01032)
* ATP + D-Ribose 5-phosphate + Ammonia <=> ADP + Orthophosphate + 5-Phosphoribosylamine (R01053, EC 6.3.4.7)
* L-Leucine + H2O + NAD+ <=> 4-Methyl-2-oxopentanoate + Ammonia + NADH + H+ (R01088, EC 1.4.1.9)
* IMP + Ammonia + NADP+ <=> GMP + NADPH + H+ (R01134, EC 1.7.1.7)
* D-Alanine + L-Glutamine <=> Ammonia + gamma-L-Glutamyl-D-alanine (R01149, EC 2.3.2.14)
* Putrescine + Oxygen + H2O <=> 4-Aminobutyraldehyde + Ammonia + Hydrogen peroxide (R01151, EC 1.4.3.10, 1.4.3.22)
* N-Carbamoylputrescine + H2O <=> Putrescine + CO2 + Ammonia (R01152, EC 3.5.1.53)
* L-Histidine <=> Urocanate + Ammonia (R01168, EC 4.3.1.3)
* L-Valine + NADP+ + H2O <=> 3-Methyl-2-oxobutanoic acid + Ammonia + NADPH + H+ (R01212, EC 1.4.1.8)
* Glycine + Tetrahydrofolate + NAD+ <=> 5,10-Methylenetetrahydrofolate + Ammonia + CO2 + NADH + H+ (R01221, EC 1.4.1.27)
* ATP + Xanthosine 5'-phosphate + Ammonia <=> AMP + Diphosphate + GMP (R01230, EC 6.3.5.2)
* Adenine + H2O <=> Hypoxanthine + Ammonia (R01244, EC 3.5.4.2)
* L-Amino acid + NAD+ + H2O <=> 2-Oxo acid + Ammonia + NADH + H+ (R01258, EC 1.4.1.5)
* L-Amino acid + H2O + Oxygen <=> 2-Oxo acid + Ammonia + Hydrogen peroxide (R01259, EC 1.4.3.2)
* Nicotinamide + H2O <=> Nicotinate + Ammonia (R01268, EC 3.5.1.19)
* L-Homocysteine + H2O <=> Hydrogen sulfide + Ammonia + 2-Oxobutanoate (R01283, EC 4.4.1.2)
* L-Cystathionine + H2O <=> L-Homocysteine + Ammonia + Pyruvate (R01286, EC 4.4.1.13)
* D-Amino acid + H2O + Oxygen <=> 2-Oxo acid + Ammonia + Hydrogen peroxide (R01340, EC 1.4.3.3)
* alpha-Amino acid + H2O + Acceptor <=> 2-Oxo acid + Ammonia + Reduced acceptor (R01342, EC 1.4.99.6)
* D-Phenylalanine + H2O + Quinone <=> Phenylpyruvate + Ammonia + Hydroquinone (R01374, EC 1.4.5.1)
* Hydrogen cyanide + Acetaldehyde + Ammonia <=> alpha-Aminopropiononitrile + H2O (R01410)
* 5-Methylcytosine + H2O <=> Thymine + Ammonia (R01411, EC 3.5.4.1)
* Agmatine + H2O <=> N-Carbamoylputrescine + Ammonia (R01416, EC 3.5.3.12)
* L-Valine + H2O + NAD+ <=> 3-Methyl-2-oxobutanoic acid + Ammonia + NADH + H+ (R01434, EC 1.4.1.23, 1.4.1.9)
* Ethanolamine + H2O + Oxygen <=> Glycolaldehyde + Ammonia + Hydrogen peroxide (R01469, EC 1.4.3.8)
* L-Asparagine + Hydroxylamine <=> Ammonia + beta-L-Aspartylhydroxamate (R01485, EC 2.3.2.7)
* 2-Amino-2-deoxy-D-gluconate <=> 2-Dehydro-3-deoxy-D-gluconate + Ammonia (R01544, EC 4.3.1.9)
* Adenosine + H2O <=> Inosine + Ammonia (R01560, EC 3.5.4.4)
* N-Carbamoylsarcosine + H2O <=> Sarcosine + CO2 + Ammonia (R01563, EC 3.5.1.59)
* D-Glutamine + H2O <=> D-Glutamate + Ammonia (R01579, EC 3.5.1.2, 3.5.1.35)
* Methylamine + L-Glutamate <=> Ammonia + N-Methyl-L-glutamate (R01586, EC 2.1.1.21)
* Adenylyl sulfate + Ammonia <=> Adenosine 5'-phosphoramidate + Sulfate (R01619, EC 2.7.7.51)
* 2-(Acetamidomethylene)succinate + 2 H2O <=> Acetate + Succinate semialdehyde + Ammonia + CO2 (R01649, EC 3.5.1.29)
* Succinate semialdehyde + Hydrogen cyanide + Ammonia <=> gamma-Amino-gamma-cyanobutanoate + H2O (R01650)
* dCMP + H2O <=> dUMP + Ammonia (R01663, EC 3.5.4.12)
* Guanine + H2O <=> Xanthine + Ammonia (R01676, EC 3.5.4.3)
* Taurine + H2O + 2 Ferricytochrome c <=> Sulfoacetaldehyde + Ammonia + 2 Ferrocytochrome c + 2 H+ (R01685, EC 1.4.2.-)
* Pyridoxamine + H2O + Oxygen <=> Pyridoxal + Ammonia + Hydrogen peroxide (R01710, EC 1.4.3.5)
* RCH2NH2 + H2O + Oxygen <=> Aldehyde + Ammonia + Hydrogen peroxide (R01853, EC 1.4.3.21)
* RCH2NH2 + H2O + Acceptor <=> Aldehyde + Ammonia + Reduced acceptor (R01854)
* D-Cysteine + H2O <=> Hydrogen sulfide + Ammonia + Pyruvate (R01874, EC 4.4.1.15)
* Cytidine + H2O <=> Uridine + Ammonia (R01878, EC 3.5.4.5)
* gamma-Amino-gamma-cyanobutanoate + 2 H2O <=> Glutamate + Ammonia (R01887, EC 3.5.5.1)
* L-Carnitinamide + H2O <=> L-Carnitine + Ammonia + H+ (R01922, EC 3.5.1.73)
* 2-Oxoadipate + Ammonia + NAD+ <=> 2-Aminomuconate + NADH + H+ + H2O (R01937, EC 1.5.1.-)
* 2-Oxoadipate + Ammonia + NADP+ <=> 2-Aminomuconate + NADPH + H+ + H2O (R01938, EC 1.5.1.-)
* Guanosine + H2O <=> Xanthosine + Ammonia (R02145, EC 3.5.4.15)
* Histamine + Oxygen + H2O <=> Imidazole-4-acetaldehyde + Ammonia + Hydrogen peroxide (R02150, EC 1.4.3.22)
* Tryptamine + H2O + Oxygen <=> Indole-3-acetaldehyde + Ammonia + Hydrogen peroxide (R02173, EC 1.4.3.22, 1.4.3.4)
* N-Carbamoyl-D-amino acid + H2O <=> D-Amino acid + Ammonia + CO2 (R02190, EC 3.5.1.77)
* L-Isoleucine + NAD+ + H2O <=> (S)-3-Methyl-2-oxopentanoic acid + Ammonia + NADH + H+ (R02196, EC 1.4.1.9)
* L-Isoleucine + H2O + Oxygen <=> (S)-3-Methyl-2-oxopentanoic acid + Ammonia + Hydrogen peroxide (R02197, EC 1.4.3.2)
* Cyclohexylamine + Oxygen + H2O <=> Cyclohexanone + Hydrogen peroxide + Ammonia (R02233, EC 1.4.3.12)
* 5-Aminopentanamide + H2O <=> 5-Aminopentanoate + Ammonia (R02273, EC 3.5.1.30)
* 1-Pyrroline-4-hydroxy-2-carboxylate + H2O <=> 2,5-Dioxopentanoate + Ammonia (R02280, EC 3.5.4.22)
* N-Formimino-L-glutamate + H2O <=> N-Formyl-L-glutamate + Ammonia (R02286, EC 3.5.3.13)
* 5-Formiminotetrahydrofolate + H+ <=> 5,10-Methenyltetrahydrofolate + Ammonia (R02302, EC 4.3.1.4)
* Nicotinamide D-ribonucleotide + H2O <=> Nicotinate D-ribonucleotide + Ammonia (R02322, EC 3.5.1.42)
* dCTP + H2O <=> dUTP + Ammonia (R02325, EC 3.5.4.13)
* Urethane + H2O <=> Ethanol + CO2 + Ammonia (R02359, EC 3.5.1.75)
* Tyramine + H2O + Oxygen <=> 4-Hydroxyphenylacetaldehyde + Ammonia + Hydrogen peroxide (R02382, EC 1.4.3.21, 1.4.3.4)
* L-Cystine + H2O <=> Pyruvate + Ammonia + Thiocysteine (R02408, EC 4.4.1.1, 4.4.1.13)
* Allantoate + H2O <=> (S)-Ureidoglycine + Ammonia + CO2 (R02423, EC 3.5.3.9)
* D-Ornithine + H2O + Oxygen <=> 5-Amino-2-oxopentanoic acid + Ammonia + Hydrogen peroxide (R02457, EC 1.4.3.3)
* Deoxycytidine + H2O <=> Deoxyuridine + Ammonia (R02485, EC 3.5.4.5)
* Aminoacetone + H2O + Oxygen <=> Methylglyoxal + Ammonia + Hydrogen peroxide (R02529, EC 1.4.3.21, 1.4.3.4)
* L-Noradrenaline + H2O + Oxygen <=> 3,4-Dihydroxymandelaldehyde + Ammonia + Hydrogen peroxide (R02532, EC 1.4.3.4)
* 2-Phenylacetamide + H2O <=> Phenylacetic acid + Ammonia (R02540, EC 3.5.1.4)
* Deoxyadenosine + H2O <=> Deoxyinosine + Ammonia (R02556, EC 3.5.4.4)
* 2-Amino-4-chloro-4-pentenoic acid + H2O <=> 2-Hydroxy-2,4-pentadienoate + Cl- + Ammonia (R02605, EC 4.5.1.4)
* Phenethylamine + H2O + Acceptor <=> Phenylacetaldehyde + Ammonia + Reduced acceptor (R02612, EC 1.4.9.2)
* Phenethylamine + Oxygen + H2O <=> Phenylacetaldehyde + Ammonia + Hydrogen peroxide (R02613, EC 1.4.3.21, 1.4.3.4)
* 3-Sulfino-L-alanine + NAD+ + H2O <=> 3-Sulfinylpyruvate + Ammonia + NADH + H+ (R02618, EC 1.4.1.-)
* Protein-L-arginine + H2O <=> Protein L-citrulline + Ammonia (R02621, EC 3.5.3.15)
* Protein glutamine + H2O <=> Protein glutamate + Ammonia (R02622, EC 3.5.1.44)
* ATP + 4-Methylene-L-glutamate + Ammonia <=> AMP + Diphosphate + 4-Methylene-L-glutamine (R02711, EC 6.3.1.7)
* 4-Methylene-L-glutamine + H2O <=> 4-Methylene-L-glutamate + Ammonia (R02712, EC 3.5.1.67)
* meso-2,6-Diaminoheptanedioate + NADP+ + H2O <=> L-2-Amino-6-oxoheptanedioate + Ammonia + NADPH + H+ (R02755, EC 1.4.1.16)
* Pterin + H2O <=> 2,4-Dihydroxypteridine + Ammonia (R02815, EC 3.5.4.11)
* Serotonin + H2O + Oxygen <=> 5-Hydroxyindoleacetaldehyde + Ammonia + Hydrogen peroxide (R02908, EC 1.4.3.4)
* Creatinine + H2O <=> N-Methylhydantoin + Ammonia (R02922, EC 3.5.4.21)
* D-Arginine + H2O + Oxygen <=> 5-Guanidino-2-oxopentanoate + Ammonia + Hydrogen peroxide (R02923, EC 1.4.3.3)
* Pentanamide + H2O <=> Pentanoate + Ammonia (R02938, EC 3.5.1.50)
* S-Alkyl-L-cysteine + H2O <=> Alkyl thiol + Ammonia + Pyruvate (R02953, EC 4.4.1.13)
* Sepiapterin + H2O <=> Xanthopterin-B2 + Ammonia (R02974, EC 3.5.4.24)
* L-3-Aminobutyryl-CoA <=> Crotonoyl-CoA + Ammonia (R03030, EC 4.3.1.14)
* beta-Alanyl-CoA <=> Propenoyl-CoA + Ammonia (R03046, EC 4.3.1.6)
* 3-Indoleacetonitrile + 2 H2O <=> Indole-3-acetate + Ammonia (R03093, EC 3.5.5.1)
* (Indol-3-yl)acetamide + H2O <=> Indole-3-acetate + Ammonia (R03096, EC 3.5.1.4, 3.5.1.-)
* 1,3-Diaminopropane + Oxygen + H2O <=> 3-Aminopropanal + Ammonia + Hydrogen peroxide (R03139, EC 1.4.3.21, 1.4.3.22)
* Phosphoramidate + D-Hexose <=> Ammonia + alpha-D-Hexose 1-phosphate (R03148, EC 2.7.1.62)
* 4-Guanidinobutanamide + H2O <=> 4-Guanidinobutanoate + Ammonia (R03180, EC 3.5.1.4)
* N-Formimino-L-aspartate + H2O <=> N-Formyl-L-aspartate + Ammonia (R03188, EC 3.5.3.5)
* (3S,5S)-3,5-Diaminohexanoate + H2O + NAD+ <=> (S)-5-Amino-3-oxohexanoic acid + Ammonia + NADH + H+ (R03349, EC 1.4.1.11)
* Octopamine <=> 4-Hydroxyphenylacetaldehyde + Ammonia (R03358, EC 4.2.1.87)
* 2,5-Diamino-6-(5-phospho-D-ribosylamino)pyrimidin-4(3H)-one + H2O <=> 5-Amino-6-(5'-phosphoribosylamino)uracil + Ammonia (R03459, EC 3.5.4.26)
* L-Cysteine-S-conjugate + H2O <=> Aryl thiol + Ammonia + Pyruvate (R03528, EC 4.4.1.13)
* Maleic acid + Ammonia <=> Maleamate + H2O (R03540, EC 3.5.1.107)
* alpha-Aminopropiononitrile + 2 H2O <=> Alanine + Ammonia (R03542, EC 3.5.5.1)
* Ricinine + 2 H2O <=> 3-Carboxy-4-methoxy-N-methyl-2-pyridone + Ammonia (R03593, EC 3.5.5.2)
* ATP + Peptide diphthine + Ammonia + H+ <=> AMP + Diphosphate + Peptide diphthamide (R03613, EC 6.3.1.14)
* L-threo-3-Methylaspartate <=> Mesaconate + Ammonia (R03696, EC 4.3.1.2)
* Blasticidin S + H2O <=> Deaminohydroxyblasticidin S + Ammonia (R03800, EC 3.5.4.23)
* Monoamide of dicarboxylate + H2O <=> Dicarboxylate + Ammonia (R03804, EC 3.5.1.3)
* 2-Aminomuconate + H2O <=> gamma-Oxalocrotonate + Ammonia (R03887, EC 3.5.99.5)
* Monocarboxylic acid amide + H2O <=> Carboxylate + Ammonia (R03909, EC 3.5.1.4)
* Protein glutamine + Alkylamine <=> Protein N5-alkylglutamine + Ammonia (R03983, EC 2.3.2.13)
* L-Glutamine + D-Glutamyl-peptide <=> Ammonia + 5-L-Glutamyl-D-glutamyl-peptide (R04011, EC 2.3.2.1)
* D-Glutamine + D-Glutamyl-peptide <=> Ammonia + 5-D-Glutamyl-D-glutamyl-peptide (R04012, EC 2.3.2.1)
* N-Acetylputrescine + H2O + Oxygen <=> N4-Acetylaminobutanal + Ammonia + Hydrogen peroxide (R04025, EC 1.4.3.4)
* N-Methylputrescine + Oxygen + H+ <=> 1-Methylpyrrolinium + Hydrogen peroxide + Ammonia (R04027, EC 1.4.3.21)
* L-Glutaminyl-peptide <=> 5-Oxoprolyl-peptide + Ammonia (R04058, EC 2.3.2.5)
* [Protein]-S8-aminomethyldihydrolipoyllysine + Tetrahydrofolate <=> Dihydrolipoylprotein + 5,10-Methylenetetrahydrofolate + Ammonia (R04125, EC 2.1.2.10)
* 4-Chlorophenylacetonitrile + 2 H2O <=> 4-Chlorophenylacetate + Ammonia (R04140, EC 3.5.5.5)
* N2-Succinyl-L-arginine + 2 H2O <=> N2-Succinyl-L-ornithine + CO2 + 2 Ammonia (R04189, EC 3.5.3.23)
* (2R,4S)-2,4-Diaminopentanoate + H2O + NAD+ <=> 2-Amino-4-oxopentanoic acid + Ammonia + NADH + H+ (R04200, EC 1.4.1.12, 1.4.1.26)
* (2R,4S)-2,4-Diaminopentanoate + NADP+ + H2O <=> 2-Amino-4-oxopentanoic acid + NADPH + Ammonia + H+ (R04201, EC 1.4.1.12)
* Protein lysine + H2O + Oxygen <=> [Protein]-(S)-2-amino-6-oxohexanoate + Ammonia + Hydrogen peroxide (R04239, EC 1.4.3.13)
* 4-Imidazolone-5-propanoate + H2O <=> 4-Oxoglutaramate + Formate + Ammonia (R04283)
* Dopamine + H2O + Oxygen <=> 3,4-Dihydroxyphenylacetaldehyde + Ammonia + Hydrogen peroxide (R04300, EC 1.4.3.21, 1.4.3.4)
* alpha-N-Peptidyl-L-glutamine + H2O <=> alpha-N-Peptidyl-L-glutamate + Ammonia (R04341, EC 3.5.1.43)
* Bromoxynil + 2 H2O <=> 3,5-Dibromo-4-hydroxybenzoate + Ammonia (R04349, EC 3.5.5.6)
* L-Mimosine + H2O <=> 3-Hydroxy-4H-pyrid-4-one + Pyruvate + Ammonia (R04350, EC 4.3.3.8)
* 2-(Hydroxymethyl)-3-(acetamidomethylene)succinate + 2 H2O <=> Acetate + 2-(Hydroxymethyl)-4-oxobutanoate + Ammonia + CO2 (R04397, EC 3.5.1.66)
* 1-(4-Amino-2-methylpyrimid-5-ylmethyl)-3-(beta-hydroxyethyl)-2-methylpyridinium bromide + H2O <=> 1-(4-Hydroxy-2-methylpyrimid-5-ylmethyl)-3-(beta-hydroxyethyl)-2-methylpyridinium bromide + Ammonia (R04641, EC 3.5.4.20)
* (R)-3-Ureidoisobutyrate + H2O <=> (R)-3-Amino-2-methylpropanoate + CO2 + Ammonia (R04666, EC 3.5.1.6)
* N-Methylhistamine + H2O + Oxygen <=> Methylimidazole acetaldehyde + Ammonia + Hydrogen peroxide (R04674, EC 1.4.3.22, 1.4.3.4)
* (2R,5S)-2,5-Diaminohexanoate + H2O + NAD+ <=> 2-Amino-5-oxohexanoate + Ammonia + NADH + H+ (R04687, EC 1.4.1.12)
* (2R,5S)-2,5-Diaminohexanoate + H2O + NADP+ <=> 2-Amino-5-oxohexanoate + Ammonia + NADPH + H+ (R04688, EC 1.4.1.12)
* 5-Aminoimidazole + H2O <=> Imidazolone + Ammonia (R04731, EC 3.5.4.8)
* L-Selenomethionine + H2O <=> Methaneselenol + Ammonia + 2-Oxobutanoate (R04770, EC 4.4.1.1, 4.4.1.11)
